LIN-10-LIN-2-LIN-7 complex, LIN7C variant
Organism: Mus musculus
Complex Portal accession: CPX-7742
Also called: CASK-Veli-Mint1 complex

Scaffolding complex which appears to act as a major organization hub for modulating cellular functions, such as neuronal synaptic transmission, and cell polarity establishment and maintenance, with four PDZ domains, an SH3-GK tandem, and a PTB domain not involved in complex formation and thus available for binding to various target proteins. May associate with the motor protein Kif17 (Q99PW8) to transport vesicles containing N-methyl-D-aspartate (NMDA) receptor subunit NR2B (Q01097) along microtubules..

Properties: Complex formation requires heterodimerization of the L27 domains of Cask and Lin7c. The interaction between Cask and Apba1 is mediated by the CaMK domain of CASK. It is unclear if kinase activity is required in this complex.

Gene Ontology: membrane (GO:0016020); protein transport (GO:0015031)

Components:
Apba1 (Amyloid-beta A4 precursor protein-binding family A member 1, UniProt B2RUJ5)
Cask (Peripheral plasma membrane protein CASK, UniProt O70589)
Lin7c (Protein lin-7 homolog C, UniProt O88952)

Evidence: biological system reconstruction evidence based on inference from background scientific knowledge used in manual assertion (ECO:0005547)
References: PMID 15863617, PMID 10846156